Source: MetaCyc pathway diagram

Processes:
1. 3-chlorobenzoate + H2O => H+ + 3-hydroxybenzoate + chloride
2. 3-hydroxybenzoate + O2 + H+ + NADH => gentisate + H2O + NAD+
   catalysed by: XlnD

Pathway name: 3-chlorobenzoate degradation III (via gentisate)

Identifier: PWY-6228
